Candidate Homo sapiens genes, from OCR of the figure and alias matching: USP4, RPSA, SOST, TFRC, POLE
Candidate Mus musculus genes, from OCR of the figure and alias matching: Usp4, Rpsa, Sost, Tfrc, ap, Pole

Caption: STRING: AML associated enriched pathways among the top 94 identified drug targets. All settings are consistent with . Highlighted proteins represent functional enrichment. Display was simplified by hiding non-enriched proteins. Panels represent different enriched pathways. (A) MAPK signaling: MAPK family signaling cascades (green), MAPK1/MAPK3 signaling (yellow), RAF/MAP kinase cascade (pink). (B) JAK-STAT/PI3K-AKT signaling pathway: JAK-STAT signaling pathway (red), PI3K-AKT signaling pathway (blue). (C) Hematopoiesis, stem cell, and hemopoiesis: Regulation of hematopoietic stem cell differentiation (green), hematopoietic or lymphoid organ development (blue), hemopoiesis (yellow), regulation of hemopoiesis (purple). (D) RUNX1 related pathways: RUNX1 regulates transcription of genes involved in differentiation of HSCs (brown), Regulation of RUNX1 expression and activity (green), RUNX3 regulates p14-ARF (yellow), RUNX1 regulates genes involved in megakaryocyte differentiation and platelet function (pink).
Paper: Functional Dependency Analysis Identifies Potential Druggable Targets in Acute Myeloid Leukemia. Yujia Zhou, et al. Cancers (Basel). 2020 Dec;12(12):3710. PMC7764352, F7
Pathway figure: STRING: AML associated enriched pathways among the top 94 identified drug targets
